Sirt2: innate immunity interactions
Curated in InnateDB. Organism: Mus musculus.

Eed physically associates with Sirt2 (physical association). coimmunoprecipitation, stem cell, embryo, PMID 24457600